Pathway figure: Biomedical Informatics on the Cloud: A Treasure Hunt for Advancing Cardiovascular Medicine
Paper: Biomedical Informatics on the Cloud: A Treasure Hunt for Advancing Cardiovascular Medicine. Peipei Ping, et al. Circ Res. 2018 Apr 27;122(9):1290-1301. PMC6192708, F2
Automatic matches of the figure's words to Homo sapiens gene names (unchecked): IGFBP4, IGF1, APP, SFTPA1

Caption: Terms in italics reference the labels in the figure. Metabolism of proteins, as annotated here, covers the full life cycle of a protein from its synthesis to its posttranslational modification and degradation. Protein synthesis is accomplished through Translation of an mRNA sequence into a polypeptide chain. Protein folding is achieved through the function of molecular chaperones that recognize and associate with proteins in their non-native state; as well as facilitate their folding by stabilizing the conformation of productive folding intermediates. Following translation, many newly formed proteins undergo Post-translational modification, essentially irreversible covalent modifications critical for their mature locations and functions, including Ubiquitination, Methionine oxidation, Carboxyterminal post-translational modifications, Neddylation, and Phosphorylation. Most mitochondrial proteins are encoded in the nucleus, synthesized in the cytosol and then by the process of Mitochondrial protein import sorted and targeted to four locations, outer membrane, intermembrane space, inner membrane, and matrix–. Peptide hormones are synthesized as parts of larger precursor proteins whose cleavage in the secretory system (endoplasmic reticulum, Golgi apparatus, secretory granules) is annotated in Peptide hormone metabolism. After secretion, peptide hormones are modified and degraded by extracellular proteases. Two responses to protein damage are annotated in Reactome. The Unfolded Protein Response (UPR) is a regulatory system that protects the Endoplasmic Reticulum (ER) from overload. First, the UPR is provoked by the accumulation of improperly folded protein in the ER during times of unusually high secretory activity. Second, Protein repair enables the reversal of damage to some amino acid side chains caused by reactive oxygen species. Pulmonary surfactants are lipids and proteins that are secreted by the alveolar cells of the lung that decrease surface tension at the air/liquid interface within the alveoli to maintain the stability of pulmonary tissue. Nuclear regulation, transport, metabolism, reutilization, and degradation of surfactant are described in the Surfactant metabolism pathway. Amyloid fiber formation, the accumulation of mostly extracellular deposits of fibrillar proteins, is associated with tissue damage observed in numerous diseases including late phase heart failure (cardiomyopathy) and neurodegenerative diseases such as Alzheimer's, Parkinson's, and Huntington's. The figure has been copied under CC-BY with permission from Reactome, an interactive version with links to more detailed sub-pathway representations is accessible at [http://reactome.ncpsb.org/PathwayBrowser/#/R-HSA-392499]
